# putrescine oxidase
EC 1.4.3.10
Class: Oxidoreductases > Acting on the CH-NH2 group of donors > With oxygen as acceptor
Systematic name: putrescine:oxygen oxidoreductase (deaminating)

## Reaction
  putrescine + O2 + H2O = 4-aminobutanal + NH3 + H2O2

## Reactions in KEGG
  Putrescine + Oxygen + H2O <=> 4-Aminobutyraldehyde + Ammonia + Hydrogen peroxide (R01151)

## Substrates
  putrescine; O2; H2O

## Products
  4-aminobutanal; NH3; H2O2

## Pathways
  Arginine and proline metabolism (map00330)
  Metabolic pathways (map01100)

## Comment
  A flavoprotein (FAD). 4-Aminobutanal condenses non-enzymically to 1-pyrroline.

## Orthologs
  putrescine oxidase (puo, K03343)

## History
  EC 1.4.3.10 created 1976

## References
  DeSa RJ. Putrescine oxidase from Micrococcus rubens. Purification and properties of the enzyme. J Biol Chem 247:5527-34 (1972) PMID:4341347
  Yamada H. Putrescine oxidase (Micrococcus rubens). Methods Enzymol 17B:726-730 (1971)
